Reaction: chorismate hydro-lyase (3-[(1-carboxyvinyl)oxy]benzoate-forming)
KEGG reaction R10666

Equation:
Chorismate <=> 3-[(1-Carboxyvinyl)oxy]benzoate + H2O

Compounds:
* H2O (C00001, H2O)
* Chorismate (C00251, C10H10O6)
* 3-[(1-Carboxyvinyl)oxy]benzoate (C20772, C10H8O5)

Substrate-product pairs:
* Chorismate / 3-[(1-Carboxyvinyl)oxy]benzoate (RC03232)

Pathways:
* Ubiquinone and other terpenoid-quinone biosynthesis (map00130)
* Metabolic pathways (map01100)
* Biosynthesis of secondary metabolites (map01110)
* Biosynthesis of cofactors (map01240)

Modules:
* Menaquinone biosynthesis, futalosine pathway (M00930)
* Menaquinone biosynthesis, modified futalosine pathway (M00931)

Enzymes:
* chorismate dehydratase (EC 4.2.1.151)

Orthologs:
* chorismate dehydratase (mqnA, K11782)

Cross-references:
* RHEA: 40054
